RNA Polymerase III Holoenzyme (RNA Polymerase III Holoenzyme [nucleoplasm])
Signalling relations curated in SPIKE. Organism: Homo sapiens.
Generated from Reactome RNA_Polymerase_III_Holoenzyme__nucleoplasm_1

Complex with members: POLR3F, POLR3A, POLR2H, POLR2F, POLR3E, POLR2L, POLR3D, POLR3H, POLR3B, POLR2E, LZTS1, POLR2K